Curated chemical-gene interactions, Comparative Toxicogenomics Database
Organism: Naja atra

Effects on cell and tissue processes:
- the compound inhibits the reaction [Sphingomyelins results in decreased phospholipase A2 activity] (PMID 22581333)

Compound: Quercetin (MeSH D011794)
